Organism: Mycobacterium tuberculosis H37Rv
Source: Abasy Atlas

Activated targets (1):
- Rv0793, monooxygenase: weak evidence

Repressed targets (4):
- echA20, enoyl-CoA hydratase EchA20: weak evidence
- fadD3, fatty-acid--CoA ligase FadD3: weak evidence
- fadE30, acyl-CoA dehydrogenase FadE30: weak evidence
- Rv3549c, short-chain type dehydrogenase/reductase: weak evidence

Targets with no stated sign (7):
- wag31, cell wall synthesis protein Wag31: weak evidence
- Rv2452c, hypothetical protein: weak evidence
- Rv0320, hypothetical protein: weak evidence
- vapC20, ribonuclease VapC20: weak evidence
- vapB20, antitoxin VapB20: weak evidence
- Rv1572c: weak evidence
- Rv1573, phage protein: weak evidence

Regulon: kstR2 regulon
